Type: synthetic organic

Targets:
1. cyclin dependent kinase 1 [CDK1] (inhibitor, inhibition; pIC50 6.7; human; PMID 19174555)
2. cyclin dependent kinase 2 [CDK2] (inhibitor, inhibition; pIC50 7.3; human; PMID 19174555)
3. cyclin dependent kinase 2 [CDK2] (inhibitor; pKd 7.5; human; PMID 22037378)
4. cyclin dependent kinase 4 [CDK4] (inhibitor, inhibition; pIC50 7.0; human; PMID 19174555)
5. cyclin dependent kinase 5 [CDK5] (inhibitor, inhibition; pIC50 7.9; human; PMID 19174555)
6. cyclin dependent kinase 6 [CDK6] (inhibitor, inhibition; pIC50 6.8; human; PMID 19174555)
7. cyclin dependent kinase 9 [CDK9] (inhibitor, inhibition; pIC50 8.0; human; PMID 19174555)

Ligand: AT-7519